Tartrate degradation in Gillisella vitis (Agrobacterium vitis)

Class: Carbohydrate acid metabolism

Sub-pathway: 2-hydroxy-3-oxosuccinate from L-tartrate
Step 1 of 1: Probable tartrate dehydrogenase/decarboxylase TtuC, gene ttuC, UniProt Q44471, EC 1.1.1.93, 4.1.1.73, 1.1.1.83
  tartrate + NAD(+) = 2-hydroxy-3-oxosuccinate + NADH + H(+) [RHEA:18853]
  (2R,3S)-tartrate + NAD(+) = 2-hydroxy-3-oxosuccinate + NADH + H(+) [RHEA:16457]
  (2R,3R)-tartrate + NAD(+) = 2-hydroxy-3-oxosuccinate + NADH + H(+) [RHEA:15209]
  (2R,3R)-tartrate + H(+) = (R)-glycerate + CO2 [RHEA:13317]
  (R)-malate + NAD(+) = pyruvate + CO2 + NADH [RHEA:18365]
  Cofactors: Mg(2+), Mn(2+), K(+)
  Location: Cytoplasm
Step 1 of 1: Probable tartrate dehydrogenase/decarboxylase TtuC, gene ttuC, UniProt P70787, EC 1.1.1.93, 4.1.1.73, 1.1.1.83
  tartrate + NAD(+) = 2-hydroxy-3-oxosuccinate + NADH + H(+) [RHEA:18853]
  (2R,3S)-tartrate + NAD(+) = 2-hydroxy-3-oxosuccinate + NADH + H(+) [RHEA:16457]
  (2R,3R)-tartrate + NAD(+) = 2-hydroxy-3-oxosuccinate + NADH + H(+) [RHEA:15209]
  (2R,3R)-tartrate + H(+) = (R)-glycerate + CO2 [RHEA:13317]
  (R)-malate + NAD(+) = pyruvate + CO2 + NADH [RHEA:18365]
  Cofactors: Mg(2+), Mn(2+), K(+)
  Location: Cytoplasm
  Function: Has multiple catalytic activities. Apart from catalyzing the oxidation of (+)-tartrate to oxaloglycolate, also converts meso-tartrate to D-glycerate and catalyzes the oxidative decarboxylation of D-malate to pyruvate.
Step 1 of 1: Probable tartrate dehydrogenase/decarboxylase TtuC', gene ttuC', UniProt O34296, EC 1.1.1.93, 4.1.1.73, 1.1.1.83
  tartrate + NAD(+) = 2-hydroxy-3-oxosuccinate + NADH + H(+) [RHEA:18853]
  (2R,3S)-tartrate + NAD(+) = 2-hydroxy-3-oxosuccinate + NADH + H(+) [RHEA:16457]
  (2R,3R)-tartrate + NAD(+) = 2-hydroxy-3-oxosuccinate + NADH + H(+) [RHEA:15209]
  (2R,3R)-tartrate + H(+) = (R)-glycerate + CO2 [RHEA:13317]
  (R)-malate + NAD(+) = pyruvate + CO2 + NADH [RHEA:18365]
  Cofactors: Mg(2+), Mn(2+), K(+)
  Location: Cytoplasm
  Function: Has multiple catalytic activities. Apart from catalyzing the oxidation of (+)-tartrate to oxaloglycolate, also converts meso-tartrate to D-glycerate and catalyzes the oxidative decarboxylation of D-malate to pyruvate.
Step 1 of 1: Probable tartrate dehydrogenase/decarboxylase TtuC', gene ttuC', UniProt P70792, EC 1.1.1.93, 4.1.1.73, 1.1.1.83
  tartrate + NAD(+) = 2-hydroxy-3-oxosuccinate + NADH + H(+) [RHEA:18853]
  (2R,3S)-tartrate + NAD(+) = 2-hydroxy-3-oxosuccinate + NADH + H(+) [RHEA:16457]
  (2R,3R)-tartrate + NAD(+) = 2-hydroxy-3-oxosuccinate + NADH + H(+) [RHEA:15209]
  (2R,3R)-tartrate + H(+) = (R)-glycerate + CO2 [RHEA:13317]
  (R)-malate + NAD(+) = pyruvate + CO2 + NADH [RHEA:18365]
  Cofactors: Mg(2+), Mn(2+), K(+)
  Location: Cytoplasm
Step 1 of 1: Probable tartrate dehydrogenase/decarboxylase TtuC', gene ttuC', UniProt O34295, EC 1.1.1.93, 4.1.1.73, 1.1.1.83
  tartrate + NAD(+) = 2-hydroxy-3-oxosuccinate + NADH + H(+) [RHEA:18853]
  (2R,3S)-tartrate + NAD(+) = 2-hydroxy-3-oxosuccinate + NADH + H(+) [RHEA:16457]
  (2R,3R)-tartrate + NAD(+) = 2-hydroxy-3-oxosuccinate + NADH + H(+) [RHEA:15209]
  (2R,3R)-tartrate + H(+) = (R)-glycerate + CO2 [RHEA:13317]
  (R)-malate + NAD(+) = pyruvate + CO2 + NADH [RHEA:18365]
  Cofactors: Mg(2+), Mn(2+), K(+)
  Location: Cytoplasm

Sub-pathway: 2-hydroxy-3-oxosuccinate from meso-tartrate
Step 1 of 1: Probable tartrate dehydrogenase/decarboxylase TtuC, gene ttuC, UniProt Q44471, EC 1.1.1.93, 4.1.1.73, 1.1.1.83
  tartrate + NAD(+) = 2-hydroxy-3-oxosuccinate + NADH + H(+) [RHEA:18853]
  (2R,3S)-tartrate + NAD(+) = 2-hydroxy-3-oxosuccinate + NADH + H(+) [RHEA:16457]
  (2R,3R)-tartrate + NAD(+) = 2-hydroxy-3-oxosuccinate + NADH + H(+) [RHEA:15209]
  (2R,3R)-tartrate + H(+) = (R)-glycerate + CO2 [RHEA:13317]
  (R)-malate + NAD(+) = pyruvate + CO2 + NADH [RHEA:18365]
  Cofactors: Mg(2+), Mn(2+), K(+)
  Location: Cytoplasm
Step 1 of 1: Probable tartrate dehydrogenase/decarboxylase TtuC, gene ttuC, UniProt P70787, EC 1.1.1.93, 4.1.1.73, 1.1.1.83
  tartrate + NAD(+) = 2-hydroxy-3-oxosuccinate + NADH + H(+) [RHEA:18853]
  (2R,3S)-tartrate + NAD(+) = 2-hydroxy-3-oxosuccinate + NADH + H(+) [RHEA:16457]
  (2R,3R)-tartrate + NAD(+) = 2-hydroxy-3-oxosuccinate + NADH + H(+) [RHEA:15209]
  (2R,3R)-tartrate + H(+) = (R)-glycerate + CO2 [RHEA:13317]
  (R)-malate + NAD(+) = pyruvate + CO2 + NADH [RHEA:18365]
  Cofactors: Mg(2+), Mn(2+), K(+)
  Location: Cytoplasm
  Function: Has multiple catalytic activities. Apart from catalyzing the oxidation of (+)-tartrate to oxaloglycolate, also converts meso-tartrate to D-glycerate and catalyzes the oxidative decarboxylation of D-malate to pyruvate.
Step 1 of 1: Probable tartrate dehydrogenase/decarboxylase TtuC', gene ttuC', UniProt O34296, EC 1.1.1.93, 4.1.1.73, 1.1.1.83
  tartrate + NAD(+) = 2-hydroxy-3-oxosuccinate + NADH + H(+) [RHEA:18853]
  (2R,3S)-tartrate + NAD(+) = 2-hydroxy-3-oxosuccinate + NADH + H(+) [RHEA:16457]
  (2R,3R)-tartrate + NAD(+) = 2-hydroxy-3-oxosuccinate + NADH + H(+) [RHEA:15209]
  (2R,3R)-tartrate + H(+) = (R)-glycerate + CO2 [RHEA:13317]
  (R)-malate + NAD(+) = pyruvate + CO2 + NADH [RHEA:18365]
  Cofactors: Mg(2+), Mn(2+), K(+)
  Location: Cytoplasm
  Function: Has multiple catalytic activities. Apart from catalyzing the oxidation of (+)-tartrate to oxaloglycolate, also converts meso-tartrate to D-glycerate and catalyzes the oxidative decarboxylation of D-malate to pyruvate.
Step 1 of 1: Probable tartrate dehydrogenase/decarboxylase TtuC', gene ttuC', UniProt P70792, EC 1.1.1.93, 4.1.1.73, 1.1.1.83
  tartrate + NAD(+) = 2-hydroxy-3-oxosuccinate + NADH + H(+) [RHEA:18853]
  (2R,3S)-tartrate + NAD(+) = 2-hydroxy-3-oxosuccinate + NADH + H(+) [RHEA:16457]
  (2R,3R)-tartrate + NAD(+) = 2-hydroxy-3-oxosuccinate + NADH + H(+) [RHEA:15209]
  (2R,3R)-tartrate + H(+) = (R)-glycerate + CO2 [RHEA:13317]
  (R)-malate + NAD(+) = pyruvate + CO2 + NADH [RHEA:18365]
  Cofactors: Mg(2+), Mn(2+), K(+)
  Location: Cytoplasm
  Function: Has multiple catalytic activities. Apart from catalyzing the oxidation of (+)-tartrate to oxaloglycolate, also converts meso-tartrate to D-glycerate and catalyzes the oxidative decarboxylation of D-malate to pyruvate.
Step 1 of 1: Probable tartrate dehydrogenase/decarboxylase TtuC', gene ttuC', UniProt O34295, EC 1.1.1.93, 4.1.1.73, 1.1.1.83
  tartrate + NAD(+) = 2-hydroxy-3-oxosuccinate + NADH + H(+) [RHEA:18853]
  (2R,3S)-tartrate + NAD(+) = 2-hydroxy-3-oxosuccinate + NADH + H(+) [RHEA:16457]
  (2R,3R)-tartrate + NAD(+) = 2-hydroxy-3-oxosuccinate + NADH + H(+) [RHEA:15209]
  (2R,3R)-tartrate + H(+) = (R)-glycerate + CO2 [RHEA:13317]
  (R)-malate + NAD(+) = pyruvate + CO2 + NADH [RHEA:18365]
  Cofactors: Mg(2+), Mn(2+), K(+)
  Location: Cytoplasm

Sub-pathway: D-glycerate from L-tartrate
Step 1 of 1: Probable tartrate dehydrogenase/decarboxylase TtuC, gene ttuC, UniProt Q44471, EC 1.1.1.93, 4.1.1.73, 1.1.1.83
  tartrate + NAD(+) = 2-hydroxy-3-oxosuccinate + NADH + H(+) [RHEA:18853]
  (2R,3S)-tartrate + NAD(+) = 2-hydroxy-3-oxosuccinate + NADH + H(+) [RHEA:16457]
  (2R,3R)-tartrate + NAD(+) = 2-hydroxy-3-oxosuccinate + NADH + H(+) [RHEA:15209]
  (2R,3R)-tartrate + H(+) = (R)-glycerate + CO2 [RHEA:13317]
  (R)-malate + NAD(+) = pyruvate + CO2 + NADH [RHEA:18365]
  Cofactors: Mg(2+), Mn(2+), K(+)
  Location: Cytoplasm
  Function: Has multiple catalytic activities. Apart from catalyzing the oxidation of (+)-tartrate to oxaloglycolate, also converts meso-tartrate to D-glycerate and catalyzes the oxidative decarboxylation of D-malate to pyruvate.
Step 1 of 1: Probable tartrate dehydrogenase/decarboxylase TtuC, gene ttuC, UniProt P70787, EC 1.1.1.93, 4.1.1.73, 1.1.1.83
  tartrate + NAD(+) = 2-hydroxy-3-oxosuccinate + NADH + H(+) [RHEA:18853]
  (2R,3S)-tartrate + NAD(+) = 2-hydroxy-3-oxosuccinate + NADH + H(+) [RHEA:16457]
  (2R,3R)-tartrate + NAD(+) = 2-hydroxy-3-oxosuccinate + NADH + H(+) [RHEA:15209]
  (2R,3R)-tartrate + H(+) = (R)-glycerate + CO2 [RHEA:13317]
  (R)-malate + NAD(+) = pyruvate + CO2 + NADH [RHEA:18365]
  Cofactors: Mg(2+), Mn(2+), K(+)
  Location: Cytoplasm
  Function: Has multiple catalytic activities. Apart from catalyzing the oxidation of (+)-tartrate to oxaloglycolate, also converts meso-tartrate to D-glycerate and catalyzes the oxidative decarboxylation of D-malate to pyruvate.
Step 1 of 1: Probable tartrate dehydrogenase/decarboxylase TtuC', gene ttuC', UniProt O34296, EC 1.1.1.93, 4.1.1.73, 1.1.1.83
  tartrate + NAD(+) = 2-hydroxy-3-oxosuccinate + NADH + H(+) [RHEA:18853]
  (2R,3S)-tartrate + NAD(+) = 2-hydroxy-3-oxosuccinate + NADH + H(+) [RHEA:16457]
  (2R,3R)-tartrate + NAD(+) = 2-hydroxy-3-oxosuccinate + NADH + H(+) [RHEA:15209]
  (2R,3R)-tartrate + H(+) = (R)-glycerate + CO2 [RHEA:13317]
  (R)-malate + NAD(+) = pyruvate + CO2 + NADH [RHEA:18365]
  Cofactors: Mg(2+), Mn(2+), K(+)
  Location: Cytoplasm
  Function: Has multiple catalytic activities. Apart from catalyzing the oxidation of (+)-tartrate to oxaloglycolate, also converts meso-tartrate to D-glycerate and catalyzes the oxidative decarboxylation of D-malate to pyruvate.
Step 1 of 1: Probable tartrate dehydrogenase/decarboxylase TtuC', gene ttuC', UniProt P70792, EC 1.1.1.93, 4.1.1.73, 1.1.1.83
  tartrate + NAD(+) = 2-hydroxy-3-oxosuccinate + NADH + H(+) [RHEA:18853]
  (2R,3S)-tartrate + NAD(+) = 2-hydroxy-3-oxosuccinate + NADH + H(+) [RHEA:16457]
  (2R,3R)-tartrate + NAD(+) = 2-hydroxy-3-oxosuccinate + NADH + H(+) [RHEA:15209]
  (2R,3R)-tartrate + H(+) = (R)-glycerate + CO2 [RHEA:13317]
  (R)-malate + NAD(+) = pyruvate + CO2 + NADH [RHEA:18365]
  Cofactors: Mg(2+), Mn(2+), K(+)
  Location: Cytoplasm
  Function: Has multiple catalytic activities. Apart from catalyzing the oxidation of (+)-tartrate to oxaloglycolate, also converts meso-tartrate to D-glycerate and catalyzes the oxidative decarboxylation of D-malate to pyruvate.
Step 1 of 1: Probable tartrate dehydrogenase/decarboxylase TtuC', gene ttuC', UniProt O34295, EC 1.1.1.93, 4.1.1.73, 1.1.1.83
  tartrate + NAD(+) = 2-hydroxy-3-oxosuccinate + NADH + H(+) [RHEA:18853]
  (2R,3S)-tartrate + NAD(+) = 2-hydroxy-3-oxosuccinate + NADH + H(+) [RHEA:16457]
  (2R,3R)-tartrate + NAD(+) = 2-hydroxy-3-oxosuccinate + NADH + H(+) [RHEA:15209]
  (2R,3R)-tartrate + H(+) = (R)-glycerate + CO2 [RHEA:13317]
  (R)-malate + NAD(+) = pyruvate + CO2 + NADH [RHEA:18365]
  Cofactors: Mg(2+), Mn(2+), K(+)
  Location: Cytoplasm
  Function: Has multiple catalytic activities. Apart from catalyzing the oxidation of (+)-tartrate to oxaloglycolate, also converts meso-tartrate to D-glycerate and catalyzes the oxidative decarboxylation of D-malate to pyruvate.

Sub-pathway: 3-hydroxypyruvate from D-glycerate
Step 1 of 1: Putative hydroxypyruvate reductase, gene ttuD, UniProt P70788, EC 1.1.1.81
  (R)-glycerate + NAD(+) = 3-hydroxypyruvate + NADH + H(+) [RHEA:17905]
  (R)-glycerate + NADP(+) = 3-hydroxypyruvate + NADPH + H(+) [RHEA:18657]
Step 1 of 1: Putative hydroxypyruvate reductase, gene ttuD, UniProt Q44472, EC 1.1.1.81
  (R)-glycerate + NAD(+) = 3-hydroxypyruvate + NADH + H(+) [RHEA:17905]
  (R)-glycerate + NADP(+) = 3-hydroxypyruvate + NADPH + H(+) [RHEA:18657]
